Causal activity model. Organism: Danio rerio.

1. activity of wrn [PMID 41732282]
   is causally upstream of or within intestinal epithelial cell development [PMID 41732282]
2. activity of wrn [PMID 41732282]
   is causally upstream of or within exocrine pancreas development [PMID 41732282]

Gene products: wrn

Model: Exocrine pancreas development enabled by wrn Drer